Organism: Homo sapiens

Steps (the source gives no order; links and order are inferred where one step's product is used by another):

(1)
Equation: RAF1 → RAF1 {active} [cytoplasm]
Catalyst: IGF-1/IGF-1/IGF-1R-alpha/IGF-1R-alpha/IGF-1R-beta/IGF-1R-beta/14-3-3
Where:
  IGF-1/IGF-1/IGF-1R-alpha/IGF-1R-alpha/IGF-1R-beta/IGF-1R-beta/14-3-3 = complex of 4 IGF-1R (IGF1R), 14-3-3 (YWHAH), 2 IGF-1 (IGF1)
Next: step 2

(2) Transport
Equation: RAF1 {active} [cytoplasm] → RAF1 {active} [mitochondrial matrix]
Next: step 3

(3)
Equation: BAD → BAD {active}
Catalyst: RAF1 {active} [mitochondrial matrix]
Next: cell growth and/or maintenance

(4)
Equation: BAD → BAD {active}
Catalyst: ERK1 (MAPK3) {active}
Next: cell growth and/or maintenance

(5)
Equation: SHC/GRB2/SOS-1 → SHC/GRB2/SOS-1 {active}
Catalyst: IGF-1/IGF-1/IGF-1R-alpha/IGF-1R-alpha/IGF-1R-beta/IGF-1R-beta/14-3-3
Where:
  SHC/GRB2/SOS-1 = complex of GRB2, SHC (SHC1), Sos1
  SHC/GRB2/SOS-1 {active} = complex of GRB2, SHC (SHC1), Sos1
Next: step 6

(6)
Equation: RAS (HRAS) + guanosine 5`-triphosphate → RAS (HRAS) {active} + nucleoside diphosphate
Catalyst: SHC/GRB2/SOS-1 {active}

(7)
Equation: PI3K → PI3K {active}
Catalyst: IRS-1 (IRS1) {active}
Where:
  PI3K = complex of PI3K regulatory subunit polypeptide 1 (PIK3R1), phosphatidylinositol-4,5-bisphosphate 3-kinase (PIK3CA)
  PI3K {active} = complex of PI3K regulatory subunit polypeptide 1 (PIK3R1), phosphatidylinositol-4,5-bisphosphate 3-kinase (PIK3CA)

Members (13): BAD, GRB2, HRAS, IGF1, IGF1R, IRS1, MAPK3, PIK3CA, PIK3R1, RAF1, SHC1, SOS1, YWHAH

Pathway: multiple antiapoptotic pathways from igf-1r signaling lead to bad phosphorylation
BioCarta (as imported by the Pathway Interaction Database) igf1rpathway

Outcomes:
- cell growth and/or maintenance: positive regulators: BAD {active}
- apoptosis: positive regulators: BAD